A compound

Properties
  Formula: C18H18O
  Exact mass: 250.1358
  Mol weight: 250.3349

This compound is (S)-5-Deoxyindenestrol.
KEGG compound C14544

Cross-references
  PubChem: 17395544
  ChEBI: 34015
  NIKKAJI: J445.209G
